# fragilysin
KEGG ortholog K19959
Symbol: bftP
EC: 3.4.24.74

Functional classification:
- KEGG Orthology (KO) > Brite Hierarchies > Protein families: metabolism > Peptidases and inhibitors
- Enzymes > 3. Hydrolases > 3.4  Acting on peptide bonds (peptidases) > 3.4.24  Metalloendopeptidases > 3.4.24.74  fragilysin
- Peptidases and inhibitors > Metallo peptidases > Family M10

References:
- Kling JJ et al. Cloning and characterization of the gene for the metalloprotease enterotoxin of Bacteroides fragilis. FEMS Microbiol Lett 146:279-84 (1997) PMID:9011050
